MNXR206384: reaction in the MetaNetX namespace

Reaction: 3 H(+) + tetradecanoate + 2-tetradecanoyl-sn-glycero-3-phosphate = dimyristoyl phosphatidic acid + H2O
Mass and charge balanced.

The same reaction in each source database:
- VMH PLIPA1A140: Water + 1,2-ditetradecanoyl-sn-glycerol 3-phosphate => tetradecanoate (n-C14:0) + 2-tetradecanoyl-sn-glycerol 3-phosphate
